Luc7l2: innate immunity interactions
Curated in InnateDB. Organism: Mus musculus.

Complex of 291 interactors (physical association; G3bp1 rna, Mug1 rna, Sepsecs rna, Kif24 rna, Rtn3 rna, Tmem210 rna, Bpifb5 rna, Bcas1 rna, Mamld1 rna, 4933411K16Rik rna, Mfge8 rna, Tead3 rna, Cope rna, P4htm rna, Dnttip1 rna, Rab11fip2 rna, Dnajc10 rna, Src rna, Fbxo28 rna, Fstl4 rna, Mrpl15 rna, Zc3h10 rna, Mob3b rna, Mt4 rna, Bdkrb1 rna, Hmox1 rna, 6030452D12Rik rna, Ubr3 rna, Ikbke rna, Ctnna1 rna, Dcaf7 rna, Kndc1 rna, Camk1g rna, Dcaf5 rna, Hira rna, Ranbp2 rna, Kpnb1 rna, Mink1 rna, BC025446 rna, 1700019G17Rik rna, Ddx17 rna, Taar9 rna, Pgf rna, Mapk8ip2 rna, Rps2 rna, Slc25a4 rna, Chid1 rna, Slc25a1 rna, Pycrl rna, Tmprss3 rna, Gm6460 rna, Draxin rna, Tnxb rna, Fus rna, Rangap1 rna, Stk17b rna, Gtpbp6 rna, Fgfr4 rna, Miox rna, 2310061C15Rik rna, Tnrc6c rna, Nlrc5 rna, Epn1 rna, Dlst rna, Neu1 rna, Asb13 rna, Rere rna, Luc7l2 rna, Srsf1 rna, Ccnc rna, Ebf4 rna, Chd4 rna, Mknk2 rna, Hadh rna, Scarf2 rna, 2310036O22Rik rna, Acsf2 rna, Cxcr4 rna, Ddi2 rna, Mtch2 rna, Zfp692 rna, Ifngr2 rna, March6 rna, Rundc3a rna, Snhg3 rna, Kpna2 rna, Sox15 rna, BC005537 rna, Hdac10 rna, Pcsk7 rna, Npm3 rna, Pfkl rna, Gabarap rna, Serpina10 rna, Ddx51 rna, Sdk2 rna, Csnk1g2 rna, Pi4ka rna, Rnf115 rna, Sumo3 rna, Gnpat rna, Masp2 rna, Tbrg4 rna, Vamp2 rna, Sdf2l1 rna, Alg9 rna, Cth rna, Parvg rna, Tssk5 rna, Sh3rf1 rna, Zranb2 rna, Sec24c rna, Recql5 rna, Psmd6 rna, Parl rna, Rsl24d1 rna, Rnf5 rna, Mdn1 rna, Rab4b rna, Rexo1 rna, Thumpd3 rna, Atp13a2 rna, Pou2af1 rna, Timm23 rna, Chd3 rna, Tmbim6 rna, Ifrd2 rna, Srsf5 rna, Gnas rna, Smg5 rna, Hnrnpab rna, Mal rna, Pex19 rna, Srpr rna, Rnf4 rna, Olfr1163 rna, Traf2 rna, Bap1 rna, Aspa rna, Shisa5 rna, Acaca rna, Ddx50 rna, Olfr684 rna, Rbx1 rna, Coq6 rna, Dtnb rna, Eif4g1 rna, Morc2a rna, Opn5 rna, Anapc2 rna, Lrrc33 rna, Rabggtb rna, Pdia6 rna, Tcf3 rna, Glt8d1 rna, Wdr61 rna, Inhbb rna, Adnp2 rna, Ilf3 rna, Ubp1 rna, Ranbp3 rna, R3hdm1 rna, Mcm7 rna, Xrn2 rna, Hiat1 rna, Mcm4 rna, Pa2g4 rna, P2rx4 rna, Dand5 rna, Slc29a1 rna, Elovl1 rna, Ccna2 rna, Rbm38 rna, Dtymk rna, Appbp2 rna, ORF61 rna, Mef2d rna, Mkrn1 rna, Tkt rna, Ddx49 rna, Dgkz rna, Amy1 rna, Nat10 rna, Ankzf1 rna, Cabin1 rna, Ptp4a2 rna, Lactb2 rna, Pml rna, Imp3 rna, Polr2d rna, Bst2 rna, Emd rna, 2010204K13Rik rna, D4Wsu53e rna, Lrrc71 rna, Rcl1 rna, Arhgap23 rna, Ahcy rna, Bhlhe40 rna, Cyb5r1 rna, Bag3 rna, Ivns1abp rna, Lphn1 rna, Ak2 rna, Spcs3 rna, Tug1 rna, Nedd8 rna, B4galt1 rna, Pitpnm2 rna, 2410001C21Rik rna, Actc1 rna, Rasal1 rna, Rnf123 rna, TDPOZ1 rna, 1300001I01Rik rna, Xrcc6bp1 rna, Rer1 rna, Cyb5b rna, Pcnp rna, Stmn1 rna, Nup62 rna, Gna11 rna, Ncapd2 rna, Dpp7 rna, Vipas39 rna, Arfgap1 rna, Cd72 rna, Mll2 rna, Klhdc2 rna, Mll3 rna, Rmnd1 rna, 2810008D09Rik rna, Wdr77 rna, Slc35c2 rna, Tlk2 rna, Pdcd6 rna, Irf3 rna, Rgl2 rna, Rrnad1 rna, Clk1 rna, BC005624 rna, Zcchc17 rna, Fermt3 rna, Dync1li1 rna, Ing4 rna, Ace rna, Mettl22 rna, Tef rna, Dnaja3 rna, Pafah1b3 rna, Pdcd11 rna, Atp2a1 rna, Sall1 rna, Ctsa rna, Atg4d rna, Rbm6 rna, Slc25a12 rna, Psmb7 rna, Dctn2 rna, Ino80 rna, Chtop rna, Fbxl3 rna, Bmi1 rna, Csnk1d rna, Arl1 rna, Clcn4-2 rna, Tuba3a rna, Oxct1 rna, Trim25 rna, Tbc1d23 rna, Pnp rna, Mbtd1 rna, Trim11 rna, Akt3 rna, Kif1c rna, Prpsap1 rna, Smap2 rna, Larp1 rna, Olfr456 rna, Supt4h1 rna, Spata2 rna, Uhrf1bp1l rna, Sae1 rna). rna immunoprecipitation, B cell, spleen, PMID 23553835